Albumin iodinated I 131 serum (USAN)
KEGG drug D02796
Also called: Megatope (TN); Volumex (TN)

[Efficacy]
  Diagnostic aid (blood volume determination, intrathecal imaging), Radioactive agent

[Classification]
  Anatomical Therapeutic Chemical (ATC) classification > V VARIOUS > V09 DIAGNOSTIC RADIOPHARMACEUTICALS > V09X OTHER DIAGNOSTIC RADIOPHARMACEUTICALS > V09XA Iodine (131I) compounds > V09XA03 Iodine (131I) human albumin

[Comment]
  ATC code: V09XA03
  Chemical structure group: DG01195
  Product (DG01195): D02796<US>

[Cross-references]
  CAS: 9048-46-8
  PubChem: 17396954
